Ribosomal RNA large subunit methyltransferase A (rlmA, b1822, UniProt P36999); also called 23S rRNA m1G745 methyltransferase, rRNA (guanine-N(1)-)-methyltransferase

Organism: Escherichia coli K-12 MG1655
EC: 2.1.1.187
General function: Involved in methyltransferase activity
Specific function: Specifically methylates the guanosine in position 745 of 23S rRNA

Reactions
S-Adenosylmethionine + rRNA <=> S-Adenosylhomocysteine + rRNA containing N1-methylguanine

Metabolites
S-Adenosylhomocysteine; S-Adenosylmethionine

Gene Ontology
Function: catalytic activity; methyltransferase activity; transferase activity; transferase activity, transferring one-carbon groups
Process: metabolic process

References
PMID 9278503, PMID 14999102, PMID 9440525, PMID 16738553, PMID 9097040, PMID 7984109